Relations of Homo sapiens FUCA2 in Recon X, through Pathway Commons
The pairs below are inferred automatically from reactions and complexes. Any citations are for those, not for the pair itself.

FUCA2 controls production of L-fucose [PMID 2317201, 10460218, 11389735, 12604617].